Organism: Mus musculus

Ligands in cell-cell communication lists:
- Nlgn1 (Neuroligin-1): listed by Baccin 2020, Cain 2020, CellTalkDB, ConnectomeDB2025, LIANA mouse consensus, NicheNet v1, OmniPath ligrecextra, Skelly 2018; inferred from the human pair; predicted; stimulation; membrane ligand; curators' verdict: not expressed; PMID 7736595, 8576240, 18923512
- Nlgn2 (Neuroligin-2): listed by Baccin 2020, Cain 2020, CellTalkDB, ConnectomeDB2025, LIANA mouse consensus, NicheNet v1, OmniPath ligrecextra, Skelly 2018; stimulation; membrane ligand; curators' verdict: not expressed; PMID 8576240, 21424692, 18923512
- Nxph1 (Neurexophilin-1): listed by Baccin 2020, Cain 2020, CellTalkDB, ConnectomeDB2025, LIANA mouse consensus, NicheNet v1, OmniPath ligrecextra, Skelly 2018; inferred from the human pair; stimulation; secreted ligand; curators' verdict: not expressed; PMID 9856994, 31566781
- Nxph3 (Neurexophilin-3): listed by Baccin 2020, Cain 2020, CellTalkDB, ConnectomeDB2025, LIANA mouse consensus, NicheNet v1, OmniPath ligrecextra, Skelly 2018; inferred from the human pair; stimulation; secreted ligand; curators' verdict: not expressed; PMID 9856994, 31566781
- Nlgn3 (Neuroligin-3): listed by Baccin 2020, Cain 2020, CellTalkDB, ConnectomeDB2025, LIANA mouse consensus, NicheNet v1, Skelly 2018; inferred from the human pair; membrane ligand; curators' verdict: not expressed; PMID 8576240
- A2AGI2: listed by OmniPath ligrecextra; stimulation; PMID 8576240, 18923512
- Adgrl1 (Adhesion G protein-coupled receptor L1): listed by ConnectomeDB2025; inferred from the human pair; PMID 22262843
- Cbln1 (Cerebellin-1): listed by ConnectomeDB2025; inferred from the human pair; PMID 36395107
- Clstn3 (Calsyntenin-3): listed by ConnectomeDB2025; PMID 32434929
- Dag1 (Dystroglycan 1): listed by ConnectomeDB2025; inferred from the human pair; PMID 11470830
- Lrrtm1 (Leucine-rich repeat transmembrane neuronal protein 1): listed by ConnectomeDB2025; inferred from the human pair; PMID 20519524
- Lrrtm2 (Leucine-rich repeat transmembrane neuronal protein 2): listed by ConnectomeDB2025; inferred from the human pair; PMID 20519524, 21424692
- Ptprt (Receptor-type tyrosine-protein phosphatase T): listed by NicheNet v1; predicted

Receptor: Nrxn2
Protein name: Neurexin-2